Reaction: beta-D-glucose + beta-cellobiose = D-cellotriose + H2O
Mass and charge balanced.
Compounds:
- beta-D-glucose (MNXM1364060; chebi:15903), C6H12O6, charge 0, SMILES OC[C@H]1O[C@@H](O)[C@H](O)[C@@H](O)[C@@H]1O
- beta-cellobiose (MNXM726890; chebi:36217), C12H22O11, charge 0, SMILES OC[C@H]1O[C@@H](O[C@H]2[C@H](O)[C@@H](O)[C@H](O)O[C@@H]2CO)[C@H](O)[C@@H](O)[C@@H]1O
- D-cellotriose (MNXM5664; chebi:3528), C18H32O16, charge 0, SMILES OC[C@H]1O[C@@H](O[C@H]2[C@H](O)[C@@H](O)[C@H](O[C@H]3[C@H](O)[C@@H](O)C(O)O[C@@H]3CO)O[C@@H]2CO)[C@H](O)[C@@H](O)[C@@H]1O
- H2O (WATER; mnx:WATER), H2O, charge 0, SMILES [H]O[H]

The same reaction in each source database:
- ModelSEED: H2O + Cellotriose = beta-D-Glucose + beta-Cellobiose

Names: cellotriose glucohydrolase; R01444; glucan 1,4-beta-glucosidase
EC numbers: 3.2.1.74 (glucan 1,4-beta-glucosidase)
Source identifiers: ModelSEED rxn15203
MetaNetX MNXR173205
